A KEGG module

Reaction steps
Step 1: D-Fructose 6-phosphate => D-Glucosamine 6-phosphate. L-Glutamine + D-Fructose 6-phosphate <=> L-Glutamate + D-Glucosamine 6-phosphate (R00768, EC 2.6.1.16); catalysed by glutamine---fructose-6-phosphate transaminase (isomerizing) (glmS, GFPT, K00820). Genes: human GFPT1, GFPT2; budding yeast GFA1, YMR084W; Arabidopsis GFAT; E. coli glmS.
Step 2: D-Glucosamine 6-phosphate => D-Galactosamine 6-phosphate. D-Glucosamine 6-phosphate <=> D-Galactosamine 6-phosphate (R12220, EC 5.1.3.42); catalysed by D-glucosamine-6-phosphate 4-epimerase (K28125).
Step 3: D-Galactosamine 6-phosphate => alpha-D-Galactosamine 1-phosphate. D-Galactosamine 6-phosphate <=> alpha-D-Galactosamine 1-phosphate (R12221, EC 5.4.2.13); catalysed by phosphogalactosamine/phosphoglucosamine mutase (K28126).
Step 4: alpha-D-Galactosamine 1-phosphate => N-Acetyl-alpha-D-galactosamine 1-phosphate. Acetyl-CoA + alpha-D-Galactosamine 1-phosphate <=> CoA + N-Acetyl-alpha-D-galactosamine 1-phosphate (R12242, EC 2.3.1.276); catalysed by UDP-N-acetylglucosamine diphosphorylase / glucose-1-phosphate thymidylyltransferase / UDP-N-acetylgalactosamine diphosphorylase / glucosamine-1-phosphate N-acetyltransferase / galactosamine-1-phosphate N-acetyltransferase (K23144).
Step 5: N-Acetyl-alpha-D-galactosamine 1-phosphate => UDP-N-acetyl-D-galactosamine. UTP + N-Acetyl-alpha-D-galactosamine 1-phosphate <=> Diphosphate + UDP-N-acetyl-D-galactosamine (R10183, EC 2.7.7.83); catalysed by UDP-N-acetylglucosamine diphosphorylase / glucose-1-phosphate thymidylyltransferase / UDP-N-acetylgalactosamine diphosphorylase / glucosamine-1-phosphate N-acetyltransferase / galactosamine-1-phosphate N-acetyltransferase (K23144).

Required orthologs, block by block
Step 1: glutamine---fructose-6-phosphate transaminase (isomerizing) (glmS, GFPT, K00820)
Step 2: D-glucosamine-6-phosphate 4-epimerase (K28125)
Step 3: phosphogalactosamine/phosphoglucosamine mutase (K28126)
Step 4: UDP-N-acetylglucosamine diphosphorylase / glucose-1-phosphate thymidylyltransferase / UDP-N-acetylgalactosamine diphosphorylase / glucosamine-1-phosphate N-acetyltransferase / galactosamine-1-phosphate N-acetyltransferase (K23144)

Logical definition
K00820 K28125 K28126 K23144

Organisms with the complete set
- 45 genomes: Archaea 45
- Including Sulfurisphaera tokodaii, Sulfurisphaera ohwakuensis, Sulfurisphaera javensis, Saccharolobus solfataricus P2, Saccharolobus solfataricus 98/2, Saccharolobus solfataricus SULA

This module is UDP-GalNAc biosynthesis, Fru-6P => UDP-GalNAc.
KEGG module M01002
Class: Pathway modules > Glycan metabolism > Nucleotide sugar biosynthesis

Pathways
- Amino sugar and nucleotide sugar metabolism (map00520)
- Metabolic pathways (map01100)
- Biosynthesis of nucleotide sugars (map01250)

References
- Dadashipour M et al. Identification of a Direct Biosynthetic Pathway for UDP-N-Acetylgalactosamine from Glucosamine-6-Phosphate in Thermophilic Crenarchaeon Sulfolobus tokodaii. J Bacteriol 200:e00048-18 (2018) doi:10.1128/JB.00048-18
